SynGO synapse annotation of Kcnh1
GO-CAM causal activity model. Organism: Mus musculus.
Rationale: 25556795 Fig 1, Voltage clamp experiments showing voltage-gated potassium-channel function. 25556795 Fig 6a-b,Increased paired pulse ratio (PPR) in KO. Biochemical process is inferred from: localisation of the channel and its general function, supported by changes in presynaptic function in the KO as a consequence of altered excitability. 6/2/2018 Pim - The in situ action of KCNH1 on membrane potential is not shown in the synapse itself. In stead, the authors show activity as VGPC in HEK cells (effects in situ on membrane potential could not be observed for reasons mentioned in the paper), show downstream effect on presynaptic calcium concentration (Fig.5) and SV exocytosis (Fig.6). Since the inference to 'voltage-gated ion channel activity involved in regulation of presynaptic membrane potential (GO:0099508)' is safely made, I approve of this annotation and created the secondary tems as well.. Experimental description: M&M: "Slices were prepared as described previously (Bao et al.2010). Briefly, KV10.1 KO mice and WT littermates (postnatal day (P)20-28) were ...." 6/2/2018 Pim - Overexpressed KCNH1 is of human species (traced back to PMID:15365094): "Here we describe the mechanism by which both drugs block human Eag1 (hEag1) channels"
Gene products: Kcnh1

Annotated activities:
1. voltage-gated monoatomic ion channel activity involved in regulation of presynaptic membrane potential, enabled by Kcnh1 [PMID 25556795]
   occurs in: parallel fiber to Purkinje cell synapse [PMID 25556795]